Text mining of the figure suggests these Homo sapiens genes: ADA, TF, ASCL4, GLS, GSS, GPX4, LPCAT3, MTOR, ATG13, ATG101, ULK1, ULK2, ATG12, ATG5, ATG10, ATG7, ATG3

Caption: Mechanism of ferroptosis and autophagy. Above is the regulatory pathway of iron death. Intracellular iron overload leads to the accumulation of ROS, which in turn peroxides polyunsaturated fatty acids on the cell membrane and damages the cell membrane. The Xc‐system of cell membrane can transport cystine into the cell to synthesize GSH, and under the catalysis of GPX4, it can remove ROS from the cell and reduce the peroxidized polyunsaturated fatty acids. These two systems are antagonistic to each other and jointly regulate iron death. Below is the regulation pathway of autophagy. Cells sense ATP/AMP signals in the surrounding environment, activate downstream signal transduction through mTOR and AMPK related signal molecules and induce the formation of autophagy. Then autophagy combines with lysosomes to degrade the internal substances and release nutrients for cell recycling.
Paper: Non‐apoptotic regulated cell death mediates reprogramming of the tumour immune microenvironment by macrophages. Chengpeng Sun, et al. J Cell Mol Med. 2024 Apr;28(8):e18348. PMC11037416, F1
Pathway figure: Non‐apoptotic regulated cell death mediates reprogramming of the tumour immune microenvironment by macrophages
